Pathway figure: CHOLANGIOCYTE PRIMARY CILIUM IN HEALTH AND DISEASE
Paper: THE CHOLANGIOCYTE PRIMARY CILIUM IN HEALTH AND DISEASE. Adrian P. Mansini, et al. Biochim Biophys Acta. ;1864(4 Pt B):1245-1253. PMC5732091, F6
Text mining of the figure suggests these Homo sapiens genes: UNK, RHOA, GSK3B, APC, CTNNB1

Caption: In the canonical pathway, when the Frizzled receptor is not activated, the destruction complex (Apc and Axin) binds β-catenin inducing its phosphorylation as mediated by GSK-3β and CKI, which results in β-catenin degradation. When the Frizzled receptor is activated, the destruction complex is inactivated resulting in the stabilization of β-catenin that translocates to the nucleus and induces target gene expression in coordination with TCF/LEF. In the non-canonical pathway, the activation of Frizzled receptors lead to activation of the small GTPases Rho and Rac. Inversin, localized in the basal body, functions as a switch between both pathways. DVL: Dishevelled; APC: Adenomatous polyposis coli, Inv: inversin.
